Regulon: sigG regulon
Species: Bacillus subtilis 168
Database: SubtiWiki
Description: RNA polymerase sporulation forespore-specific (late) sigma factor SigG
Regulator gene: RNA polymerase sporulation-specific sigma factor (sigma-G)
Function: transcription of sporulation genes (late forespore)
Locus: BSU_15330
References: PMID 16497325

Activated targets (151):
- htrC (BSU_40360), putative quality control membrane protease: sigma factor
Operon spoIIGA-sigE-sigG
  - spoIIGA (BSU_15310), Pro-SigE protease: sigma factor
  - sigE (BSU_15320), RNA polymerase sporulation mother cell-specific (early) sigma factor SigE: sigma factor
  - sigG (BSU_15330), RNA polymerase sporulation forespore-specific (late) sigma factor SigG: sigma factor
- shfP (BSU_35040), sporulation-specific phosphodiesterase: sigma factor
- yhcM (BSU_09140), unknown: sigma factor
- nrnB (BSU_18200), sporulation-specific 3′-5′ exonuclease: sigma factor
Operon yraG-yraF-adhB-yraE-yraD
  - yraG (BSU_26950), unknown: sigma factor
  - yraF (BSU_26960), unknown: sigma factor
  - adhB (BSU_26970), unknown: sigma factor
  - yraE (BSU_26980), unknown: sigma factor
  - yraD (BSU_26990), unknown: sigma factor
- ytzL (BSU_30739), unknown: sigma factor
Operon aag-yxzF
  - aag (BSU_38620), hypoxanthine-DNA glycosylase: sigma factor
  - yxzF (BSU_38610), unknown: sigma factor
- spoIVB (BSU_24230), serine protease: sigma factor
- phoA (BSU_09410), alkaline phosphatase A: sigma factor
- gerKD (BSU_03690), negative effector of the GerKA-GerKB-GerKC germinant receptor: sigma factor
- yisY (BSU_10900), spore coat protein: sigma factor
- sspM (BSU_22290), small acid-soluble spore protein (minor SASP): sigma factor
- yxeD (BSU_39590), unknown: sigma factor
Operon sspO-sspP
  - sspO (BSU_17990), small acid-soluble spore protein (minor): sigma factor
  - sspP (BSU_17980), probable small acid-soluble spore protein (minor): sigma factor
Operon sleB-ypeB
  - sleB (BSU_22930), spore cortex-lytic enzyme: sigma factor
  - ypeB (BSU_22920), germination protein: sigma factor
Operon ykoS-ykoT
  - ykoS (BSU_13380), unknown: sigma factor
  - ykoT (BSU_13390), unknown: sigma factor
- pbpF (BSU_10110), forespore-specific penicillin-binding protein 2C: sigma factor
- yqfX (BSU_25080), unknown: sigma factor
- pdaA (BSU_07980), N-acetylmuramic acid deacetylase: sigma factor
- csfG (new_1569226_1569349_c), forespore-specific ncRNA: sigma factor
- yhcQ (BSU_09180), unknown: sigma factor
Operon ybaK-cwlD
  - ybaK (BSU_01520), sporulation protein: sigma factor
  - cwlD (BSU_01530), N-acetylmuramoyl-L-alanine amidase: sigma factor
Operon lnrL-lnrM-lnrN
  - lnrL (BSU_08310), ABC transporter (ATP-binding protein): sigma factor
  - lnrM (BSU_08320), ABC transporter (membrane protein): sigma factor
  - lnrN (BSU_08330), ABC transporter (membrane protein): sigma factor
- sspH (BSU_08110), small acid-soluble spore protein (minor): sigma factor
- ydfR (BSU_05530), inner spore membrane protein: sigma factor
- azoR2 (BSU_33540), azoreductase: sigma factor
- rsfA (BSU_37620), regulator of SigF activity: sigma factor
Operon yitU-yizC
  - yitU (BSU_11140), 5'-nucleotidase: sigma factor
  - yizC (BSU_11139), unknown: sigma factor
Operon spoVAA-spoVAB-spoVAC-spoVAD-spoVAEB-spoVAEA-spoVAF-lysA
  - spoVAA (BSU_23440), unknown: sigma factor
  - spoVAB (BSU_23430), unknown: sigma factor
  - spoVAC (BSU_23420), subunit of dipicolinate uptake complex: sigma factor
  - spoVAD (BSU_23410), binding protein for DPA: sigma factor
  - spoVAEB (BSU_23402), spore germinant protein: sigma factor
  - spoVAEA (BSU_23401), stage V sporulation germinant protein: sigma factor
  - spoVAF (BSU_23390), part of the SpoVAF-[a protein] heteromeric ion channel: sigma factor
  - lysA (BSU_23380), diaminopimelate decarboxylase: sigma factor
- yveA (BSU_34470), similar to aspartate/ glutamate transporter: sigma factor
Operon gerKA-gerKC-gerKB
  - gerKA (BSU_03700), part of the putative nutrient-gated GerKA-GerKB-GerKC ion channel: sigma factor
  - gerKC (BSU_03710), part of the putative nutrient-gated GerKA-GerKB-GerKC ion channel: sigma factor
  - gerKB (BSU_03720), part of the putative nutrient-gated GerKA-GerKB-GerKC ion channel: sigma factor
- spoVT (BSU_00560), transcriptional regulator: sigma factor
- sspC (BSU_19950), small acid-soluble spore protein (minor alpha/beta-type SASP): sigma factor
Operon tepA-ylzJ
  - tepA (BSU_16790), translocation-enhancing protein TepA: sigma factor
  - ylzJ (BSU_16799), germination protein: sigma factor
Operon yfkQ-yfkR-yfkS-yfkT
  - yfkQ (BSU_07790), part of the YfkQ-YfkR-YfkT germinant receptor: sigma factor
  - yfkR (BSU_07780), part of the YfkQ-YfkR-YfkT germinant receptor: sigma factor
  - yfkS (BSU_07770), D protein for the YfkQ-YfkR-YfkT germinant receptor: sigma factor
  - yfkT (BSU_07760), part of the YfkQ-YfkR-YfkT germinant receptor: sigma factor
Operon glcU-gdh
  - glcU (BSU_03920), unknown: sigma factor
  - gdh (BSU_03930), glucose 1-dehydrogenase (NAD): sigma factor
Operon ykzP-ykzE
  - ykzP (BSU_13509), unknown: sigma factor
  - ykzE (BSU_13510), unknown: sigma factor
- yteA (BSU_30840), sporulation protein: sigma factor
Operon yqjB-yqjC
  - yqjB (BSU_23940), putative L,D-transpeptidase: sigma factor
  - yqjC (BSU_23930), unknown: sigma factor
- yhcV (BSU_09230), unknown: sigma factor
Operon spoIIAA-spoIIAB-sigF
  - spoIIAA (BSU_23470), anti-anti-SigF: sigma factor
  - spoIIAB (BSU_23460), anti-sigma factor, protein serine kinase: sigma factor
  - sigF (BSU_23450), RNA polymerase forespore-specific (early) sigma factor SigF: sigma factor
- sspB (BSU_09750), small acid-soluble spore protein (major beta-type SASP): sigma factor
- yvdQ (BSU_34510), putative spore coat protein: sigma factor
- fin (BSU_00540), feedback inhibitor of SigF activity: sigma factor
- ypzA (BSU_21950), unknown: sigma factor
- yhcN (BSU_09150), unknown: sigma factor
- yozQ (BSU_18600), unknown: sigma factor
- sspL (BSU_22000), small acid-soluble spore protein (minor SASP): sigma factor
Operon ykoV-ligD
  - ykoV (BSU_13410), DNA-end-binding protein Ku: sigma factor
  - ligD (BSU_13400), DNA repair polymerase/ ligase: sigma factor
- sspD (BSU_13470), small acid-soluble spore protein (minor alpha/beta-type SASP): sigma factor
- sspK (BSU_08550), small acid-soluble spore protein (minor) SASP: sigma factor
- yutC (BSU_32320), unknown: sigma factor
Operon yndD-yndE-yndF
  - yndD (BSU_17750), part of the YndD-YndE-YndF germinant receptor: sigma factor
  - yndE (BSU_17760), part of the YndD-YndE-YndF germinant receptor: sigma factor
  - yndF (BSU_17770), part of the YndD-YndE-YndF germinant receptor: sigma factor
- sspJ (BSU_33340), small acid-soluble spore protein (minor): sigma factor
Operon ykvU-stoA
  - ykvU (BSU_13830), spore cortex  membrane protein: sigma factor
  - stoA (BSU_13840), thiol-disulfide oxidoreductase: sigma factor
- sspI (BSU_28660), small acid-soluble spore protein (minor), SASP: sigma factor
Operon csbX-bofC
  - csbX (BSU_27760), putative 2-oxoglutarate permease: sigma factor
  - bofC (BSU_27750), forespore regulator of the sigma-K checkpoint: sigma factor
- pbpG (BSU_37510), forespore-specific penicillin-binding protein 2d: sigma factor
Operon fabL-sspE
  - fabL (BSU_08650), enoyl-acyl carrier protein reductase: sigma factor
  - sspE (BSU_08660), small acid-soluble spore protein (major gamma-type SASP): sigma factor
Operon chaA-yfkD
  - chaA (BSU_07920), calcium export via proton antiporter: sigma factor
  - yfkD (BSU_07930), unknown: sigma factor
- ydfS (BSU_05540), inner spore membrane protein: sigma factor
Operon csgA-ybxH
  - csgA (BSU_02070), unknown: sigma factor
  - ybxH (BSU_02080), sporulation protein: sigma factor
Operon yrzR-yrzQ
  - yrzR (BSU_27469), unknown: sigma factor
  - yrzQ (BSU_27468), unknown: sigma factor
- sspF (BSU_00450), small acid-soluble spore protein (minor): sigma factor
- ylyA (BSU_15440), modulator of SigG-containing RNA polymerase: sigma factor
- ctpB (BSU_35240), carboxy-terminal processing serine protease, cleaves SpoIVFA: sigma factor
Operon yitG-yitF
  - yitG (BSU_10980), unknown: sigma factor
  - yitF (BSU_10970), unknown: sigma factor
Operon splA-splB
  - splA (BSU_13920), transcriptional regulator: sigma factor
  - splB (BSU_13930), spore photoproduct lyase: sigma factor
- yhdB (BSU_09350), unknown: sigma factor
Operon dacF-spoIIAA-spoIIAB-sigF
  - dacF (BSU_23480), penicillin-binding protein I, D-alanyl-D-alanine carboxypeptidase: sigma factor
Operon yfhF-yfhE-yfhD
  - yfhF (BSU_08510), unknown: sigma factor
  - yfhE (BSU_08500), unknown: sigma factor
  - yfhD (BSU_08490), unknown: sigma factor
- yckD (BSU_03400), unknown: sigma factor
Operon exoA-ccpB
  - exoA (BSU_40880), apurinic/apyrimidinic endonuclease: sigma factor
  - ccpB (BSU_40870), transcriptional regulator (LacI family): sigma factor
- ypzF (BSU_22019), unknown: sigma factor
Operon gerBA-gerBB-gerBC
  - gerBA (BSU_35800), part of the putative nutrient-gated GerBA-GerBB-GerBC ion channel: sigma factor
  - gerBB (BSU_35810), part of the putative nutrient-gated GerBA-GerBB-GerBC ion channel: sigma factor
  - gerBC (BSU_35820), part of the putative nutrient-gated GerBA-GerBB-GerBC ion channel: sigma factor
- ypzG (BSU_22169), unknown: sigma factor
Operon mutY-fabL-sspE
  - mutY (BSU_08630), A/G-specific adenine glycosylase: sigma factor
- ylaJ (BSU_14800), unknown: sigma factor
Operon yrdR-yrzO
  - yrdR (BSU_26620), unknown: sigma factor
  - yrzO (BSU_26619), unknown: sigma factor
- sspA (BSU_29570), small acid-soluble spore protein (major alpha-type SASP): sigma factor
- cdaS (BSU_19430), sporulation-specific diadenylate cyclase: sigma factor
- ymfJ (BSU_16880), unknown: sigma factor
Operon yuzM-yusN
  - yuzM (BSU_32859), unknown: sigma factor
  - yusN (BSU_32860), unknown: sigma factor
- yoyE (BSU_19639), unknown: sigma factor
Operon gpr-spoIIP
  - gpr (BSU_25540), germination protease (degradation of SASPs): sigma factor
  - spoIIP (BSU_25530), cell wall hydrolase: sigma factor
- ypzI (BSU_22869), unknown: sigma factor
Operon sspN-tlp
  - sspN (BSU_18020), small acid-soluble spore protein (minor): sigma factor
  - tlp (BSU_18030), thioredoxin-like protein: sigma factor
- cotQ (BSU_34520), spore coat protein: sigma factor
- yrrD (BSU_27470), forespore-specific sporulation protein: sigma factor
- gerD (BSU_01550), lipoprotein: sigma factor
- yoaR (BSU_18720), unknown: sigma factor
- ykzD (BSU_13290), unknown: sigma factor
Operon gerAA-gerAB-gerAC
  - gerAA (BSU_33050), part of the nutrient-gated GerAA-GerAB-GerAC ion channel: sigma factor
  - gerAB (BSU_33060), alanine sensor of the nutrient-gated GerAA-GerAB-GerAC ion channel: sigma factor
  - gerAC (BSU_33070), part of the nutrient-gated GerAA-GerAB-GerAC ion channel: sigma factor
- ytzC (BSU_30470), unknown: sigma factor
- yuzA (BSU_31380), unknown: sigma factor
- S357 (new_1077024_1077320_c), independent transcript: Sigma factor
